Relations of Homo sapiens RPS7P5 in Comparative Toxicogenomics Database, through Pathway Commons
Pathway Commons computed the links between genes from records about chemicals. Many just mean that two genes share a chemical or a treatment in the cited papers.

RPS7P5 has its expression controlled by BRCA1 [PMID 25522274]; INS [PMID 28628672].
RPS7P5 is affected by 3-isobutyl-1-methyl-7H-xanthine [PMID 28628672]; aflatoxin B1 [PMID 30157460]; bisphenol A [PMID 28628672]; dexamethasone [PMID 28628672]; indometacin [PMID 28628672].